Regulon: SutR regulon
Species: Mycobacterium sp. JLS
Database: RegPrecise 3
Biological process: Sulfur metabolism
Effector: Sulfate
Regulator family: ArsR
Regulator locus tag: Mjls_4696
Regulog: SutR - Mycobacteriaceae
Regulator type: Transcription factor
Regulation mode: repressor
Size: 2 genes in 1 operons
Method: comparative genomics reconstruction; positions are relative to the first gene's start codon

Regulated operons:
- sutR-sufP. Site: ATTCATCAATCGGTCAAT at -41 (score 5.5). Genes: sutR (Mjls_4696): Predicted sulfate transport transcriptional regulator SutR, ArsR family; sufP (Mjls_4695): Predicted sulfate permease.
